XRCC3: pathway-derived functional interactions
Reactome functional interaction network. Organism: Homo sapiens.

XRCC3 is acted on by [catalysis, same complex, shared input] BLM, RMI1, RMI2, TOP3A.
XRCC3 is acted on by [catalysis] EME1, GEN1, MUS81, RTEL1, SLX1A, SLX4, SPIDR.
XRCC3 is functionally linked, without direction, to [same complex, same reaction, shared input] FIGNL1, FIRRM.
XRCC3 is functionally linked, without direction, to [same complex, shared input] ATM, BARD1, BRCA1, BRCA2, BRIP1, DNA2, EXO1, FANCD2, FANCG, KAT5, MRE11, NBN, PALB2, RAD50, RAD51, RAD51AP1, RAD51B, RAD51C, RAD51D, RBBP8, SEM1, WRN, XRCC2.